EC 2.4.1.143: alpha-1,6-mannosyl-glycoprotein 2-beta-N-acetylglucosaminyltransferase

Reaction catalysed:
- an N(4)-{beta-D-GlcNAc-(1->2)-alpha-D-Man-(1->3)-[alpha-D-Man-(1->6)]-beta-D-Man-(1->4)-beta-D-GlcNAc-(1->4)-beta-D-GlcNAc}-L-asparaginyl-[protein] + UDP-N-acetyl-alpha-D-glucosamine = N(4)-{beta-D-GlcNAc-(1->2)-alpha-D-Man-(1->3)-[beta-D-GlcNAc-(1->2)-alpha-D-Man-(1->6)]-beta-D-Man-(1->4)-beta-D-GlcNAc-(1->4)-beta-D-GlcNAc}-L-asparaginyl-[protein] + UDP + H(+)
Other names: acetylglucosaminyltransferase II; alpha-1,6-mannosyl-glycoprotein beta-1,2-N-acetylglucosaminyltransferase; GlcNAc-T II; GnTII; N-acetylglucosaminyltransferase II; N-glycosyl-oligosaccharide-glycoprotein N-acetylglucosaminyltransferase II; uridine diphosphoacetylglucosamine-alpha-1,6-mannosylglycoprotein beta-1-2-N-acetylglucosaminyltransferase; uridine diphosphoacetylglucosamine-alpha-D-mannoside beta1-2-acetylglucosaminyltransferase; uridine diphosphoacetylglucosamine-mannoside alpha1->6-acetylglucosaminyltransferase
Comments:
- The enzyme, found in plants and animals, participates in the processing of N-glycans in the Golgi apparatus.
- Its activity initiates the synthesis of the second antenna of di-antennary complex N-glycans.
- While the natural substrate (produced by EC 3.2.1.114) is described here, the minimal substrate recognized by the enzyme is alpha-D-Man-(1->6)-[beta-D-GlcNAc-(1->2)-alpha-D-Man-(1->3)]-beta-D-Man-R.
- Formerly EC 2.4.1.51.
Class: Transferases (EC 2.-.-.-) > Glycosyltransferases (EC 2.4.-.-) > Hexosyltransferases (EC 2.4.1.-)
Rhea reactions: an N(4)-{beta-D-GlcNAc-(1->2)-alpha-D-Man-(1->3)-[alpha-D-Man-(1->6)]-beta-D-Man-(1->4)-beta-D-GlcNAc-(1->4)-beta-D-GlcNAc}-L-asparaginyl-[protein] + UDP-N-acetyl-alpha-D-glucosamine = N(4)-{beta-D-GlcNAc-(1->2)-alpha-D-Man-(1->3)-[beta-D-GlcNAc-(1->2)-alpha-D-Man-(1->6)]-beta-D-Man-(1->4)-beta-D-GlcNAc-(1->4)-beta-D-GlcNAc}-L-asparaginyl-[protein] + UDP + H(+) (RHEA:12941)
Cofactors recorded on its proteins: Mn(2+) (5)
Pathways recorded on its proteins:
- Protein modification; protein glycosylation (5)

Swiss-Prot proteins (5 in 5 organisms):
- Arabidopsis thaliana (Mouse-ear cress): GNT2 (Q9FT88)
- Homo sapiens (Human): MGAT2 (Q10469)
- Mus musculus (Mouse): Mgat2 (Q921V5)
- Rattus norvegicus (Rat): Mgat2 (Q09326)
- Sus scrofa (Pig): MGAT2 (O19071)
